Organism: Shewanella woodyi (strain ATCC 51908 / MS32)

Member: tRNA (guanine-N(7)-)-methyltransferase, gene trmB (Swoo_1320), UniProt B1KIW4, EC 2.1.1.33
  guanosine(46) in tRNA + S-adenosyl-L-methionine = N(7)-methylguanosine(46) in tRNA + S-adenosyl-L-homocysteine [RHEA:42708]
  Evidence for the pathway: by sequence model

Pathway: N(7)-methylguanine-tRNA biosynthesis (trna modification) in Shewanella woodyi (strain ATCC 51908 / MS32).
